Pathway figure: Dysregulation of the mitogen-activated protein kinase (MAPK) signaling pathway in melanoma
Paper: Treatment of Advanced Melanoma in 2020 and Beyond. Russell W. Jenkins, et al. J Invest Dermatol. ;141(1):23-31. PMC7541692, F1
Possible Homo sapiens genes, matched automatically to the figure's text: NF1, BRAF, NRAS

Caption: Over 80% of melanomas possess genetic abnormalities in at least one key node in the MAPK signaling pathway. Oncogenic driver mutations in BRAF (V600E or V600K) are the most common genomic abnormalities observed in cutaneous melanoma, followed by mutations in NRAS, and the RAS GTPase activating protein (GAP), neurofibromin 1 (NF1).
